Pathway: acetyl-CoA biosynthesis
Organism: Acinetobacter baylyi (strain ATCC 33305 / BD413 / ADP1)

Class: Metabolic intermediate biosynthesis

Sub-pathway: acetyl-CoA from acetate
Step 2 of 2: Phosphate acetyltransferase, gene pta (ACIAD0540), UniProt Q6FEP2, EC 2.3.1.8
  acetyl-CoA + phosphate = acetyl phosphate + CoA [RHEA:19521]
  Location: Cytoplasm
  Function: Involved in acetate metabolism.
